Drug: Menotropins (USAN)
KEGG drug D02692
Also called: Human menopausal gonadotrophin (JP19); Gonadoryl (JAN); Humegon (TN)

[Efficacy]
- Ovulation inducing agent, Luteinizing hormone/choriogonadotropin receptor agonist, Follicle stimulating hormone receptor agonist

[Targets]
- LHCGR
- FSHR

[Pathways of the targets]
- Neuroactive ligand-receptor interaction (hsa04080)
- Ovarian steroidogenesis (hsa04913)

[Classification]
- Anatomical Therapeutic Chemical (ATC) classification > G GENITO URINARY SYSTEM AND SEX HORMONES > G03 SEX HORMONES AND MODULATORS OF THE GENITAL SYSTEM > G03G GONADOTROPINS AND OTHER OVULATION STIMULANTS > G03GA Gonadotropins > G03GA02 Human menopausal gonadotrophin
- Therapeutic category of drugs in Japan > 2  Agents affecting individual organs > 24  Hormones > 241  Pituitary hormone preparations > 2413  Gonadotropic hormones
- Target-based classification of drugs > G Protein-coupled receptors > Rhodopsin family > Follicle stimulating hormone > FSHR
- Target-based classification of drugs > G Protein-coupled receptors > Rhodopsin family > Lutropin-choriogonadotropic hormone > LHCGR
- Drugs listed in the Japanese Pharmacopoeia > Chemicals

[Comment]
- An extract of human post-menopausal urine containing both FSH (Follicle Stimulating Hormone; CAS 9002-68-0) and LH (Luteinising hormone; CAS 9002-67-9)
- Therapeutic category: 2413
- ATC code: G03GA02
- Chemical structure group: DG00472
- Product (DG00472): D02692<JP> D06459<JP>

[Cross-references]
- CAS: 61489-71-2
- PubChem: 47205812
